Organism: Erythrobacter litoralis (strain HTCC2594)

Sub-pathway: D-glyceraldehyde 3-phosphate and beta-D-fructose 6-phosphate from D-ribose 5-phosphate and D-xylulose 5-phosphate (non-oxidative stage)
Step 2 of 3: Transaldolase, gene tal (ELI_08705), UniProt Q2N908, EC 2.2.1.2
  D-sedoheptulose 7-phosphate + D-glyceraldehyde 3-phosphate = D-erythrose 4-phosphate + beta-D-fructose 6-phosphate [RHEA:17053]
  Location: Cytoplasm
  Function: Transaldolase involved in the non-oxidative phase in the pentose phosphate pathway. Catalyzes the reversible conversion of sedoheptulose-7-phosphate and D-glyceraldehyde 3-phosphate into erythrose-4-phosphate and beta-D-fructose 6-phosphate. Transaldolase is important for the balance of metabolites in the pentose-phosphate pathway.
  Evidence for the pathway: by sequence model

Pathway: pentose phosphate pathway (carbohydrate degradation) in Erythrobacter litoralis (strain HTCC2594).
